EC 1.14.14.164: fraxetin 5-hydroxylase

Other names: CYP82C4; fraxetin 5-monooxygenase
Class: Oxidoreductases (EC 1.-.-.-) > Acting on paired donors, with incorporation or reduction of molecular oxygen. The oxygen incorporated need not be derived from O2 (EC 1.14.-.-) > With reduced flavin or flavoprotein as one donor, and incorporation of one atom of oxygen (EC 1.14.14.-)
Reaction catalysed:
- fraxetin + reduced [NADPH--hemoprotein reductase] + O2 = sideretin (reduced form) + oxidized [NADPH--hemoprotein reductase] + H2O + H(+)
Rhea reactions: fraxetin + reduced [NADPH--hemoprotein reductase] + O2 = sideretin (reduced form) + oxidized [NADPH--hemoprotein reductase] + H2O + H(+) (RHEA:57844)
Comments:
- A cytochrome P450 (heme-thiolate) protein involved in biosynthesis of iron(III)-chelating coumarins in higher plants.
Cofactors recorded on its proteins: heme (1)
Pathways recorded on its proteins:
- Phenylpropanoid metabolism (1)

Swiss-Prot proteins (1 in 1 organisms):
- Arabidopsis thaliana (Mouse-ear cress): CYP82C4 (Q9SZ46)
